Organism: Bacillus mycoides (strain KBAB4) (Bacillus weihenstephanensis)

Member: Pyridoxal 5'-phosphate synthase subunit PdxS, gene pdxS (BcerKBAB4_0010), UniProt A9VM99, EC 4.3.3.6
  aldehydo-D-ribose 5-phosphate + D-glyceraldehyde 3-phosphate + L-glutamine = pyridoxal 5'-phosphate + L-glutamate + phosphate + 3 H2O + H(+) [RHEA:31507]
  Evidence for the pathway: by sequence model
Member: Pyridoxal 5'-phosphate synthase subunit PdxT, gene pdxT (BcerKBAB4_0011), UniProt A9VMA0, EC 4.3.3.6, 3.5.1.2
  aldehydo-D-ribose 5-phosphate + D-glyceraldehyde 3-phosphate + L-glutamine = pyridoxal 5'-phosphate + L-glutamate + phosphate + 3 H2O + H(+) [RHEA:31507]
  L-glutamine + H2O = L-glutamate + NH4(+) [RHEA:15889]
  Function: Catalyzes the hydrolysis of glutamine to glutamate and ammonia as part of the biosynthesis of pyridoxal 5'-phosphate. The resulting ammonia molecule is channeled to the active site of PdxS.
  Evidence for the pathway: by sequence model

Pathway: pyridoxal 5'-phosphate biosynthesis (cofactor biosynthesis) in Bacillus mycoides (strain KBAB4) (Bacillus weihenstephanensis).
